Nogales2020 - Genome-scale metabolic network of Pseudomonas putida (iJN1462) (BioModels BIOMD0000001093): Tryptophan metabolism
Organism: Pseudomonas putida
7 reactions and 13 genes.
The model assigns no subsystems; reactions are grouped by the KEGG pathway of their KEGG reaction, so a group may be only a fragment of its pathway.

- (S)-3-Hydroxybutanoyl-CoA + Nicotinamide adenine dinucleotide -> Acetoacetyl-CoA + H+ + Nicotinamide adenine dinucleotide - reduced in the cytosol. 3-hydroxyacyl-CoA dehydrogenase (acetoacetyl-CoA) (EC 1.1.1.35), encoded by fadB or fadBA or hbd.
- Acetoacetyl-CoA + Coenzyme A -> 2 Acetyl-CoA in the cytosol. 3-ketoacyl-CoA thiolase (EC 2.3.1.9), encoded by pcaF-II or PP_2215.
- 2 Acetyl-CoA <-> Acetoacetyl-CoA + Coenzyme A in the cytosol. Acetyl-CoA C-acetyltransferase (EC 2.3.1.9), encoded by fadA or yqeF or bktB.
- H+ + L-Tryptophan -> CO2 + Tryptamine cytosol in the cytosol. L-Tryptophan decarboxy-lyase (EC 4.1.1.28), encoded by PP_2552.
- H2O + O2 + Tryptamine cytosol -> Hydrogen peroxide + Indole 3 acetaldehyde + Ammonium in the cytosol. Tryptamine:oxygen oxidoreductase(deaminating)(flavin-containing) (EC 1.4.3.4, 1.4.3.22, 1.4.3.6, 1.4.3.21, 1.5.3.17, 1.4.3.5), encoded by PP_4983.
- H2O + Indole 3 acetaldehyde + Nicotinamide adenine dinucleotide -> 2 H+ + Indole 3 acetate + Nicotinamide adenine dinucleotide - reduced in the cytosol. Aldehyde dehydrogenase (indole-3-acetaldehyde, NAD) (EC 1.2.1.3), encoded by aldB-I or PP_2694.
- (S)-3-Hydroxybutanoyl-CoA <-> Crotonoyl-CoA + H2O in the cytosol. 3-hydroxyacyl-CoA dehydratase (3-hydroxybutanoyl-CoA) (EC 4.2.1.150, 4.2.1.17, 4.2.1.55), encoded by PP_2217 or fadB.

Genes: fadB, fadBA, hbd, pcaF-II, PP_2215, PP_2552, PP_4983, fadA, yqeF, bktB, aldB-I, PP_2694, PP_2217